L-lysine biosynthesis via DAP pathway in Burkholderia thailandensis (strain ATCC 700388 / DSM 13276 / CCUG 48851 / CIP 106301 / E264)

Class: Amino-acid biosynthesis

Sub-pathway: (S)-tetrahydrodipicolinate from L-aspartate
Step 4 of 4: 4-hydroxy-tetrahydrodipicolinate reductase, gene dapB (BTH_I1208), UniProt Q2SZ94, EC 1.17.1.8
  (S)-2,3,4,5-tetrahydrodipicolinate + NAD(+) + H2O = (2S,4S)-4-hydroxy-2,3,4,5-tetrahydrodipicolinate + NADH + H(+) [RHEA:35323]
  (S)-2,3,4,5-tetrahydrodipicolinate + NADP(+) + H2O = (2S,4S)-4-hydroxy-2,3,4,5-tetrahydrodipicolinate + NADPH + H(+) [RHEA:35331]
  Location: Cytoplasm
  Evidence for the pathway: by sequence model

Sub-pathway: LL-2,6-diaminopimelate from (S)-tetrahydrodipicolinate (succinylase route)
Step 3 of 3: Succinyl-diaminopimelate desuccinylase, gene dapE (BTH_I2014), UniProt Q2SX11, EC 3.5.1.18
  N-succinyl-(2S,6S)-2,6-diaminopimelate + H2O = (2S,6S)-2,6-diaminopimelate + succinate [RHEA:22608]
  Cofactors: Zn(2+), Co(2+)
  Function: Catalyzes the hydrolysis of N-succinyl-L,L-diaminopimelic acid (SDAP), forming succinate and LL-2,6-diaminopimelate (DAP), an intermediate involved in the bacterial biosynthesis of lysine and meso-diaminopimelic acid, an essential component of bacterial cell walls.
  Evidence for the pathway: by sequence model

Sub-pathway: DL-2,6-diaminopimelate from LL-2,6-diaminopimelate
Step 1 of 1: Diaminopimelate epimerase, gene dapF (BTH_I0172), UniProt Q2T269, EC 5.1.1.7
  (2S,6S)-2,6-diaminopimelate = meso-2,6-diaminopimelate [RHEA:15393]
  Location: Cytoplasm
  Evidence for the pathway: by sequence model
